RNF11-SMURF2-STAMBP complex

Organism: Homo sapiens

Subunits
RING finger protein 11 (RNF11, UniProt Q9Y3C5). Essential component of a ubiquitin-editing protein complex, comprising also TNFAIP3, ITCH and TAX1BP1, that ensures the transient nature of inflammatory signaling pathways. Promotes the association of TNFAIP3 to RIPK1 after TNF stimulation. TNFAIP3 deubiquitinates 'Lys-63' polyubiquitin chains on RIPK1 and catalyzes the formation of 'Lys-48'-polyubiquitin chains. This leads to RIPK1 proteasomal degradation and consequently termination of the TNF- or LPS-mediated activation of NF-kappa-B. Recruits STAMBP to the E3 ubiquitin-ligase SMURF2 for ubiquitination, leading to its degradation by the 26S proteasome.
E3 ubiquitin-protein ligase SMURF2 (SMURF2, UniProt Q9HAU4), EC 6.3.2.-. E3 ubiquitin-protein ligase which accepts ubiquitin from an E2 ubiquitin-conjugating enzyme in the form of a thioester and then directly transfers the ubiquitin to targeted substrates. Interacts with SMAD1 and SMAD7 in order to trigger their ubiquitination and proteasome-dependent degradation. In addition, interaction with SMAD7 activates autocatalytic degradation, which is prevented by interaction with SCYE1. Forms a stable complex with the TGF-beta receptor-mediated phosphorylated SMAD2 and SMAD3. In this way, SMAD2 may recruit substrates, such as SNON, for ubiquitin-mediated degradation. Enhances the inhibitory activity of SMAD7 and reduces the transcriptional activity of SMAD2. Coexpression of SMURF2 with SMAD1 results in considerable decrease in steady-state level of SMAD1 protein and a smaller decrease of SMAD2 level
STAM-binding protein (STAMBP, UniProt O95630), EC 3.4.19.-. Zinc metalloprotease that specifically cleaves 'Lys-63'- linked polyubiquitin chains. Does not cleave 'Lys-48'-linked polyubiquitin chains. Functions at the endosome and is able to oppose the ubiquitin-dependent sorting of receptors to lysosomes. Plays a role in signal transduction for cell growth and MYC induction mediated by IL-2 and GM-CSF. Potentiates BMP (bone morphogenetic protein) signaling by antagonizing the inhibitory action of SMAD6 and SMAD7